Target: HPS5
Organism: Homo sapiens
Identifier: Q9UPZ3
Protein name: BLOC-2 complex member HPS5

Regulation collected from pathway and interaction resources:
1. ATM (Serine-protein kinase ATM) acts on HPS5 [SPIKE; PMID 17525332]
2. E2F4 (Transcription factor E2F4) regulates transcription of HPS5 [HTRIdb; PMID 17531812]

Intercellular roles and location: intracellular